sodium(1+)
Type: chemical
Organism: Homo sapiens
Identifier: CHEBI:29101

Curated causal relations that act on it:
- NALCN (Sodium leak channel NALCN) up-regulates the quantity of sodium(1+) (chemical) by relocalization.
  Evidence (PMID 32698188; Homo sapiens, neuron): Persistently depolarizing sodium (Na+) leak currents enhance electrical excitability. The ion channel responsible for the major background Na+ conductance in neurons is the Na+ leak channel, non-selective (NALCN)
- Nax cation channel complex SCN2B-SCN3B variant (complex: SCN7A, SCN3B, SCN2B) up-regulates the quantity of sodium(1+) (chemical) by relocalization.
  Evidence (PMID 26042603; Homo sapiens, neuron): Nax is a sodium-concentration ([Na+])-sensitive Na channel with a gating threshold of ~150 mM for extracellular [Na+] ([Na+]o) in vitro. We previously reported that Nax was preferentially expressed in the glial cells of sensory circumventricular organs including the subfornical organ, and was involved in [Na+] sensing for the control of salt-intake behavior.
- Nax cation channel complex, SCN1B-SCN2B variant (complex: SCN7A, SCN2B, SCN1B) up-regulates the quantity of sodium(1+) (chemical) by relocalization.
  Evidence (PMID 26042603; Homo sapiens, neuron): Nax is a sodium-concentration ([Na+])-sensitive Na channel with a gating threshold of ~150 mM for extracellular [Na+] ([Na+]o) in vitro. We previously reported that Nax was preferentially expressed in the glial cells of sensory circumventricular organs including the subfornical organ, and was involved in [Na+] sensing for the control of salt-intake behavior.
- Nax cation channel complex, SCN1B-SCN4B variant (complex: SCN7A, SCN1B, SCN4B) up-regulates the quantity of sodium(1+) (chemical) by relocalization.
  Evidence (PMID 26042603; Homo sapiens, neuron): Nax is a sodium-concentration ([Na+])-sensitive Na channel with a gating threshold of ~150 mM for extracellular [Na+] ([Na+]o) in vitro. We previously reported that Nax was preferentially expressed in the glial cells of sensory circumventricular organs including the subfornical organ, and was involved in [Na+] sensing for the control of salt-intake behavior.
- Nax cation channel complex, SCN3B-SCN4B variant (complex: SCN7A, SCN4B, SCN3B) up-regulates the quantity of sodium(1+) (chemical) by relocalization.
  Evidence (PMID 26042603; Homo sapiens, neuron): Nax is a sodium-concentration ([Na+])-sensitive Na channel with a gating threshold of ~150 mM for extracellular [Na+] ([Na+]o) in vitro. We previously reported that Nax was preferentially expressed in the glial cells of sensory circumventricular organs including the subfornical organ, and was involved in [Na+] sensing for the control of salt-intake behavior.
- SCN10A (Sodium channel protein type 10 subunit alpha) up-regulates the quantity of sodium(1+) (chemical) by relocalization.
  Evidence (PMID 27262167; Homo sapiens): Voltage-gated Na1 channels (NaV channels) drive the rapid upstroke of action potentials in cardiac and skeletal muscle and in most neurons, thereby serving as initiators of electrical activity in excitable tissue. Nine genes encode a family of homologous of NaV channel pore-forming a subunits. While channels are open, Na1 ions flux through the central pore down an electrochemical gradient, further depolarizing the membrane and triggering an action potential.
- SCN11A (Sodium channel protein type 11 subunit alpha) up-regulates the quantity of sodium(1+) (chemical) by relocalization.
  Evidence (PMID 27262167; Homo sapiens): Voltage-gated Na1 channels (NaV channels) drive the rapid upstroke of action potentials in cardiac and skeletal muscle and in most neurons, thereby serving as initiators of electrical activity in excitable tissue. Nine genes encode a family of homologous of NaV channel pore-forming a subunits. While channels are open, Na1 ions flux through the central pore down an electrochemical gradient, further depolarizing the membrane and triggering an action potential.
- SCN1A (Sodium channel protein type 1 subunit alpha) up-regulates the quantity of sodium(1+) (chemical) by relocalization.
  Evidence (PMID 27262167; Homo sapiens): Voltage-gated Na1 channels (NaV channels) drive the rapid upstroke of action potentials in cardiac and skeletal muscle and in most neurons, thereby serving as initiators of electrical activity in excitable tissue. Nine genes encode a family of homologous of NaV channel pore-forming a subunits. While channels are open, Na1 ions flux through the central pore down an electrochemical gradient, further depolarizing the membrane and triggering an action potential.
- SCN2A (Sodium channel protein type 2 subunit alpha) up-regulates the quantity of sodium(1+) (chemical) by relocalization.
  Evidence (PMID 27262167; Homo sapiens): Voltage-gated Na1 channels (NaV channels) drive the rapid upstroke of action potentials in cardiac and skeletal muscle and in most neurons, thereby serving as initiators of electrical activity in excitable tissue. Nine genes encode a family of homologous of NaV channel pore-forming a subunits. While channels are open, Na1 ions flux through the central pore down an electrochemical gradient, further depolarizing the membrane and triggering an action potential.
- SCN3A (Sodium channel protein type 3 subunit alpha) up-regulates the quantity of sodium(1+) (chemical) by relocalization.
  Evidence (PMID 27262167; Homo sapiens): Voltage-gated Na1 channels (NaV channels) drive the rapid upstroke of action potentials in cardiac and skeletal muscle and in most neurons, thereby serving as initiators of electrical activity in excitable tissue. Nine genes encode a family of homologous of NaV channel pore-forming a subunits. While channels are open, Na1 ions flux through the central pore down an electrochemical gradient, further depolarizing the membrane and triggering an action potential.
- SCN4A (Sodium channel protein type 4 subunit alpha) up-regulates the quantity of sodium(1+) (chemical) by relocalization.
  Evidence (PMID 27262167; Homo sapiens): Voltage-gated Na1 channels (NaV channels) drive the rapid upstroke of action potentials in cardiac and skeletal muscle and in most neurons, thereby serving as initiators of electrical activity in excitable tissue. Nine genes encode a family of homologous of NaV channel pore-forming a subunits. While channels are open, Na1 ions flux through the central pore down an electrochemical gradient, further depolarizing the membrane and triggering an action potential.
- SCN5A (Sodium channel protein type 5 subunit alpha) up-regulates the quantity of sodium(1+) (chemical) by relocalization.
  Evidence (PMID 27262167; Homo sapiens): Voltage-gated Na1 channels (NaV channels) drive the rapid upstroke of action potentials in cardiac and skeletal muscle and in most neurons, thereby serving as initiators of electrical activity in excitable tissue. Nine genes encode a family of homologous of NaV channel pore-forming a subunits. While channels are open, Na1 ions flux through the central pore down an electrochemical gradient, further depolarizing the membrane and triggering an action potential.
- SCN8A (Sodium channel protein type 8 subunit alpha) up-regulates the quantity of sodium(1+) (chemical) by relocalization.
  Evidence (PMID 27262167; Homo sapiens): Voltage-gated Na1 channels (NaV channels) drive the rapid upstroke of action potentials in cardiac and skeletal muscle and in most neurons, thereby serving as initiators of electrical activity in excitable tissue. Nine genes encode a family of homologous of NaV channel pore-forming a subunits. While channels are open, Na1 ions flux through the central pore down an electrochemical gradient, further depolarizing the membrane and triggering an action potential.
- SCN9A (Sodium channel protein type 9 subunit alpha) up-regulates the quantity of sodium(1+) (chemical) by relocalization.
  Evidence (PMID 27262167; Homo sapiens): Voltage-gated Na1 channels (NaV channels) drive the rapid upstroke of action potentials in cardiac and skeletal muscle and in most neurons, thereby serving as initiators of electrical activity in excitable tissue. Nine genes encode a family of homologous of NaV channel pore-forming a subunits. While channels are open, Na1 ions flux through the central pore down an electrochemical gradient, further depolarizing the membrane and triggering an action potential.
- SCNN1A (Epithelial sodium channel subunit alpha) up-regulates the quantity of sodium(1+) (chemical) by relocalization.
  Evidence (PMID 26772908; Homo sapiens): The epithelial sodium channel (ENaC) is composed of three homologous subunits and allows the flow of Na(+) ions across high resistance epithelia, maintaining body salt and water homeostasis. ENaC dependent reabsorption of Na(+) in the kidney tubules regulates extracellular fluid (ECF) volume and blood pressure by modulating osmolarity.
- SCNN1B (Epithelial sodium channel subunit beta) up-regulates the quantity of sodium(1+) (chemical) by relocalization.
  Evidence (PMID 26772908; Homo sapiens): The epithelial sodium channel (ENaC) is composed of three homologous subunits and allows the flow of Na(+) ions across high resistance epithelia, maintaining body salt and water homeostasis. ENaC dependent reabsorption of Na(+) in the kidney tubules regulates extracellular fluid (ECF) volume and blood pressure by modulating osmolarity.
- SCNN1G (Epithelial sodium channel subunit gamma) up-regulates the quantity of sodium(1+) (chemical) by relocalization.
  Evidence (PMID 26772908; Homo sapiens): The epithelial sodium channel (ENaC) is composed of three homologous subunits and allows the flow of Na(+) ions across high resistance epithelia, maintaining body salt and water homeostasis. ENaC dependent reabsorption of Na(+) in the kidney tubules regulates extracellular fluid (ECF) volume and blood pressure by modulating osmolarity.
- SLC24A1 (Sodium/potassium/calcium exchanger 1) up-regulates the quantity of sodium(1+) (chemical) by relocalization.
  Evidence (PMID 30173760; Homo sapiens, neuron): K+-dependent Na+-Ca2+ Exchangers (NCKX) are bi-directional plasma membrane Ca2+ transporters which belong to the Solute Carrier Family 24 A (SLC24 A) of membrane transporters. NCKXs operate via the alternating access model and mediate the extrusion of one Ca2+ ion coupled with one K+ ion in exchange for four Na+ ions (4Na+↔ 1Ca2+ + 1 K+)
- SLC24A2 (Sodium/potassium/calcium exchanger 2) up-regulates the quantity of sodium(1+) (chemical) by relocalization.
  Evidence (PMID 30173760; Homo sapiens, neuron): K+-dependent Na+-Ca2+ Exchangers (NCKX) are bi-directional plasma membrane Ca2+ transporters which belong to the Solute Carrier Family 24 A (SLC24 A) of membrane transporters. NCKXs operate via the alternating access model and mediate the extrusion of one Ca2+ ion coupled with one K+ ion in exchange for four Na+ ions (4Na+↔ 1Ca2+ + 1 K+)
- SLC24A3 (Sodium/potassium/calcium exchanger 3) up-regulates the quantity of sodium(1+) (chemical) by relocalization.
  Evidence (PMID 30173760; Homo sapiens, neuron): K+-dependent Na+-Ca2+ Exchangers (NCKX) are bi-directional plasma membrane Ca2+ transporters which belong to the Solute Carrier Family 24 A (SLC24 A) of membrane transporters. NCKXs operate via the alternating access model and mediate the extrusion of one Ca2+ ion coupled with one K+ ion in exchange for four Na+ ions (4Na+↔ 1Ca2+ + 1 K+)
- SLC24A4 (Sodium/potassium/calcium exchanger 4) up-regulates the quantity of sodium(1+) (chemical) by relocalization.
  Evidence (PMID 30173760; Homo sapiens, neuron): K+-dependent Na+-Ca2+ Exchangers (NCKX) are bi-directional plasma membrane Ca2+ transporters which belong to the Solute Carrier Family 24 A (SLC24 A) of membrane transporters. NCKXs operate via the alternating access model and mediate the extrusion of one Ca2+ ion coupled with one K+ ion in exchange for four Na+ ions (4Na+↔ 1Ca2+ + 1 K+)
- SLC24A5 (Sodium/potassium/calcium exchanger 5) up-regulates the quantity of sodium(1+) (chemical) by relocalization.
  Evidence (PMID 30173760; Homo sapiens, neuron): K+-dependent Na+-Ca2+ Exchangers (NCKX) are bi-directional plasma membrane Ca2+ transporters which belong to the Solute Carrier Family 24 A (SLC24 A) of membrane transporters. NCKXs operate via the alternating access model and mediate the extrusion of one Ca2+ ion coupled with one K+ ion in exchange for four Na+ ions (4Na+↔ 1Ca2+ + 1 K+)
- SLC5A5 (Sodium/iodide cotransporter) up-regulates the quantity of sodium(1+) (chemical) by relocalization.
  Evidence (PMID 28192058; Rattus norvegicus): Active iodide (I-) transport in both the thyroid and some extrathyroidal tissues is mediated by the Na+/I- symporter (NIS). In the thyroid, NIS-mediated I- uptake plays a pivotal role in thyroid hormone (TH) biosynthesis.
- SLC9A1 (Sodium/hydrogen exchanger 1) up-regulates the quantity of sodium(1+) (chemical) by relocalization.
  Evidence (PMID 31507243; Homo sapiens, neuron): Na+/H+ exchangers play pivotal roles in the control of cell and tissue pH by mediating the electroneutral exchange of Na+ and H+ across cellular membranes.
- SLC9A2 (Sodium/hydrogen exchanger 2) up-regulates the quantity of sodium(1+) (chemical) by relocalization.
  Evidence (PMID 31507243; Homo sapiens, neuron): Na+/H+ exchangers play pivotal roles in the control of cell and tissue pH by mediating the electroneutral exchange of Na+ and H+ across cellular membranes.
- SLC9A3 (Sodium/hydrogen exchanger 3) up-regulates the quantity of sodium(1+) (chemical) by relocalization.
  Evidence (PMID 31507243; Homo sapiens, neuron): Na+/H+ exchangers play pivotal roles in the control of cell and tissue pH by mediating the electroneutral exchange of Na+ and H+ across cellular membranes.
- SLC9A4 (Sodium/hydrogen exchanger 4) up-regulates the quantity of sodium(1+) (chemical) by relocalization.
  Evidence (PMID 31507243; Homo sapiens, neuron): Na+/H+ exchangers play pivotal roles in the control of cell and tissue pH by mediating the electroneutral exchange of Na+ and H+ across cellular membranes.
- SLC9A5 (Sodium/hydrogen exchanger 5) up-regulates the quantity of sodium(1+) (chemical) by relocalization.
  Evidence (PMID 31507243; Homo sapiens, neuron): Na+/H+ exchangers play pivotal roles in the control of cell and tissue pH by mediating the electroneutral exchange of Na+ and H+ across cellular membranes.
- SLC9A6 (Sodium/hydrogen exchanger 6) up-regulates the quantity of sodium(1+) (chemical) by relocalization.
  Evidence (PMID 31507243; Homo sapiens, neuron): Na+/H+ exchangers play pivotal roles in the control of cell and tissue pH by mediating the electroneutral exchange of Na+ and H+ across cellular membranes.
- SLC9A7 (Sodium/hydrogen exchanger 7) up-regulates the quantity of sodium(1+) (chemical) by relocalization.
  Evidence (PMID 31507243; Homo sapiens, neuron): Na+/H+ exchangers play pivotal roles in the control of cell and tissue pH by mediating the electroneutral exchange of Na+ and H+ across cellular membranes.
- SLC9A8 (Sodium/hydrogen exchanger 8) up-regulates the quantity of sodium(1+) (chemical) by relocalization.
  Evidence (PMID 31507243; Homo sapiens, neuron): Na+/H+ exchangers play pivotal roles in the control of cell and tissue pH by mediating the electroneutral exchange of Na+ and H+ across cellular membranes.
- SLC9A9 (Sodium/hydrogen exchanger 9) up-regulates the quantity of sodium(1+) (chemical) by relocalization.
  Evidence (PMID 31507243; Homo sapiens, neuron): Na+/H+ exchangers play pivotal roles in the control of cell and tissue pH by mediating the electroneutral exchange of Na+ and H+ across cellular membranes.
- ATP1A3 (Sodium/potassium-transporting ATPase subunit alpha-3) down-regulates the quantity of sodium(1+) (chemical) by relocalization.
  Evidence (PMID 22797008; Homo sapiens, neuron): The sodium/potassium transporting ATPase subunit alpha-3 (AT1A3; syn.: sodium pump subunit alpha-3; E.C. 3.6.3.9; UniProtKB ID: Q6PIC6) belongs to the cation transport ATPase (P-type) 3.A.3 family catalyzing hydrolysis of ATP coupled with the exchange of sodium and potassium ions across the plasma membrane. This action generates the electrochemical gradient of sodium and potassium ions thus providing energy for active transport of various nutrients. Three sodium/potassium transporting ATPase isoforms are expressed in the brain but AT1A3 is detectable in neurons exclusively.